MNXR204857: reaction in the MetaNetX namespace

Reaction: PMF [side 1] + des-isopropyl-dihydro-fluvastatin-tetranor-glucuronide [side 1] = PMF [side 2] + des-isopropyl-dihydro-fluvastatin-tetranor-glucuronide [side 2]
Mass and charge balanced. Transport between compartments.
Compounds:
- PMF (MNXM01; mnx:PMF), H, charge 1, SMILES [H+]
- des-isopropyl-dihydro-fluvastatin-tetranor-glucuronide (MNXM1582456; vmhM:fvstetglu), C23H21FNNaO8, charge 0, SMILES O=C([O-])CCC1=C(C2=CC=C(F)C=C2)C2=CC=CC=C2N1C1OC(C(=O)O)C(O)C(O)C1O.[Na+]

The same reaction in each source database:
- VMH FVSTETGLUt2: h [extracellular] + des-isopropyl-dihydro-fluvastatin-tetranor-glucuronide [extracellular] => h [cytosol] + des-isopropyl-dihydro-fluvastatin-tetranor-glucuronide [cytosol]
- VMH FVSTETGLUt2pp: h [periplasm] + des-isopropyl-dihydro-fluvastatin-tetranor-glucuronide [periplasm] => h [cytosol] + des-isopropyl-dihydro-fluvastatin-tetranor-glucuronide [cytosol]
